MNXR192111: (R)-Prunasin beta-D-glucohydrolase

Reaction: alpha-D-glucose + (R)-mandelonitrile = (R)-prunasin + H2O
Mass and charge balanced.
Compounds:
- alpha-D-glucose (MNXM1105027; chebi:17925), C6H12O6, charge 0, SMILES OC[C@H]1O[C@H](O)[C@H](O)[C@@H](O)[C@@H]1O
- (R)-mandelonitrile (MNXM1106179; chebi:18450), C8H7NO, charge 0, SMILES N#C[C@H](O)C1=CC=CC=C1
- (R)-prunasin (MNXM731718; chebi:17396), C14H17NO6, charge 0, SMILES N#C[C@H](O[C@@H]1O[C@H](CO)[C@@H](O)[C@H](O)[C@H]1O)C1=CC=CC=C1
- H2O (WATER; mnx:WATER), H2O, charge 0, SMILES [H]O[H]
EC numbers: 3.2.1.118 (prunasin beta-glucosidase)

The same reaction in each source database:
- ModelSEED rxn15343 ((R)-Prunasin beta-D-glucohydrolase; R02558): H2O + (R)-Prunasin = Mandelonitrile + alpha-D-Glucose
